A KEGG ortholog group

[Pathways]
Axon regeneration (map04361)

[Functional classification]
KEGG Orthology (KO) > Brite Hierarchies > Protein families: genetic information processing > Transcription factors
Transcription factors > Eukaryotic type > Zinc finger > Cys2His2 others

This ortholog is zinc finger protein 362/384.
KEGG ortholog K23480
Symbol: ZNF362_384, LIN-29

[Genes in model organisms]
Homo sapiens (human): ZNF362, ZNF384
Mus musculus (house mouse): Zfp362, Zfp384
Drosophila melanogaster (fruit fly): rn
Caenorhabditis elegans (nematode): lin-29
Rattus norvegicus (rat): Zfp384, Zfp362
Danio rerio (zebrafish): znf362b, znf384a, znf384b, znf362a

[References]
Margolis RL et al. cDNAs with long CAG trinucleotide repeats from human brain. Hum Genet 100:114-22 (1997) PMID:9225980
